RBX1 (ring-box 1, E3 ubiquitin protein ligase)
Signalling relations curated in SPIKE. Organism: Homo sapiens.

Member of: DDB1-2-CUL4A (complex); DDB1-CUL4A (complex); SCF (complex); CUL5-elongin-A-B-C-RBX1 (complex); CUL2-elongin-B:C-RBX1 (complex); CUL3-ROC1 (complex); VHL-ELONGIN-B-C (complex); SCF-FBXO31 (complex); SCF-SKP2 (complex)
Upstream: USP15 activates (+) RBX1 by deubiqitination [Wei 2008, PMID 18926707]
Downstream: RBX1 activates (+) the regulation of CUL2 by UBE2M by transcription regulation, acting on UBE2M [Chew 2007, PMID 17439941]
Interacts with: VHL (Y2H) [PMID 17145710, 17353931]; CUL2 [PMID 17183367]; FBXO11 (Y2H) [PMID 17145710]; CUL4A (IP) [PMID 16189514]; CUL4B (Y2H) [PMID 17145710]; MED8 (Y2H) [PMID 17145710]; FBH1 (IP) [PMID 16189514]; UBE2M (Y2H) [PMID 19549727]; SKP2 (IP) [PMID 18239684]; SKP1 (IP) [PMID 11961546, 16189514]; CUL1 (IP) [PMID 11961546, 16189514]; ELOC (Y2H) [PMID 17145710]; ELOB (Y2H) [PMID 17145710]; FBXO33 (IP) [PMID 16797541]; CAND1 (Y2H) [PMID 17145710]; CUL5 [PMID 18805092]; SMAD3 [PMID 11359933]